tetracycline CMT-3
Rattus norvegicus, Comparative Toxicogenomics Database, MeSH C117155

Tetracycline CMT-3 results in decreased activity of protein:
- Casp3, Mmp9, Tgfb1 (PMID 16003065)
- Mmp2 (PMID 14507662)

Tetracycline CMT-3 results in decreased secretion of protein:
- Timp1, Timp2 (PMID 11857423)

Tetracycline CMT-3 results in increased expression of protein:
- Timp1 (PMID 16003065)

Tetracycline CMT-3 results in decreased expression of protein:
- Tnf (PMID 15489642)

Interactions in context:
- tetracycline CMT-3 results in decreased phosphorylation of and results in decreased activity of MAPK1 protein (PMID 15489642)
- tetracycline CMT-3 results in decreased phosphorylation of and results in decreased activity of MAPK3 protein (PMID 15489642)
- tetracycline CMT-3 results in decreased secretion of and results in decreased activity of MMP2 protein (PMID 11857423)

Effects on cell and tissue processes:
- tetracycline CMT-3 inhibits the reaction [p-Methoxy-N-methylphenethylamine results in increased histamine secretion mediated by immunoglobulin], in Mast Cells (PMID 16134060)
